diacetyldiphenylurea bisguanylhydrazone
Homo sapiens, Comparative Toxicogenomics Database, MeSH C100261

Diacetyldiphenylurea bisguanylhydrazone results in decreased activity of protein:
- CHEK1, CHEK2 (PMID 23897988)

Interactions in context:
- diacetyldiphenylurea bisguanylhydrazone inhibits the reaction [5,7-dihydroxy-6-methoxy-2-phenylchromen-4-one results in decreased expression of ABCB1 mRNA] (PMID 23470866)
- diacetyldiphenylurea bisguanylhydrazone inhibits the reaction [5,7-dihydroxy-6-methoxy-2-phenylchromen-4-one results in increased expression of CHEK2 protein modified form] (PMID 23470866)
- diacetyldiphenylurea bisguanylhydrazone inhibits the reaction [5,7-dihydroxy-6-methoxy-2-phenylchromen-4-one results in increased expression of TP53 protein modified form] (PMID 23470866)

Effects on cell and tissue processes:
- diacetyldiphenylurea bisguanylhydrazone inhibits the reaction [5,7-dihydroxy-6-methoxy-2-phenylchromen-4-one affects regulation of cell cycle], in MCF-7 Cells (PMID 23470866)
